Protein: IFIT3 (interferon induced protein with tetratricopeptide repeats 3)
Organism: Homo sapiens
Source: PhosphoSitePlus regulatory sites
Protein type: Unknown function
UniProt: O14879

Modified sites with a known effect (1):
- K236 ubiquitylation: FVEEALEkSPCQTDV | function: protein degradation | note: The mutation of WT to IFIT3 K236R reversed the increase of interferon-alpha sensitivity | PMID 38129382
